Organism: Homo sapiens

Regulation collected from pathway and interaction resources:
AR (Androgen receptor) regulates transcription of [this gene product] [HTRIdb; PMID 20610535]
E2F4 (Transcription factor E2F4) regulates transcription of [this gene product] [HTRIdb; PMID 17531812]
Binding partners, no direction known: BAG4 [HINT, HuRI, IntAct; PMID 33961781, 32296183]

Intercellular roles and location: intracellular

Target: C3orf38
Identifier: Q5JPI3
Protein name: Uncharacterized protein C3orf38